NtrC regulon
Pseudomonas entomophila L48, RegPrecise 3

Biological process: Nitrogen assimilation
Effector: Phosphorylated NtrB, signal histidine kinase
Regulator family: Fis
Regulator locus tag: PSEEN0386
Regulog: NtrC - Pseudomonadaceae
Regulator type: Transcription factor
Regulation mode: activator (repressor)
Size: 8 genes in 5 operons
Method: comparative genomics reconstruction; positions are relative to the first gene's start codon

Regulated operons:
- amtB2. Site: GGCACCGATTCGGTGCA at -69 (score 4.7). Genes: amtB2 (PSEEN3762): Ammonium transporter.
- ntrB-ntrC. Sites: TGCTCCATATTGGTGCA at -245 (score 5.5); AGCACGTTATCCGTGCG at -71 (score 4.4). Genes: ntrB (PSEEN0387): Nitrogen regulation protein NR(II) (EC 2.7.3.-); ntrC (PSEEN0386): Nitrogen regulation protein NR(I), Fis family.
- glnK-amtB. Site: CGCACCGATTTTGTGCG at -310 (score 5.3). Genes: glnK (PSEEN5376): Nitrogen regulatory protein P-II; amtB (PSEEN5375): Ammonium transporter.
- glnA. Site: CGCACCAATATGGTGCA at -236 (score 5.8). Genes: glnA (PSEEN0390): Glutamine synthetase type I (EC 6.3.1.2).
- alsT-ansA. Site: CGCACCAAAATGGAGCA at -133 (score 5.5). Genes: alsT (PSEEN0571): Predicted alanin/sodium symporter; ansA (PSEEN0570): L-asparaginase I (EC 3.5.1.1).
